A lipid-related gene of Arabidopsis thaliana (LIPID MAPS Proteome Database).

EC Number: 3.1.1.-
Summary: Contains lipase signature motif and GDSL domain.
Similarity: Belongs to the 'GDSL' lipolytic enzyme family. {ECO:0000305}.
Subcellular Location: Secreted {ECO:0000250}.
BioCyc pathways: sinapate ester biosynthesis; triacylglycerol degradation
GO function: lipase activity (ISS)
GO process: lipid catabolic process (IEA)
GO component: extracellular region (IEA)
Domains: Lipase, GDSL; Lipase, GDSL, active site

The entry described above is GLIP4, GDSL esterase/lipase 4 (Arabidopsis thaliana).